# Obeldesivir (JAN/USAN/INN)
KEGG drug D12776

Properties:
  Formula: C16H19N5O5
  Exact mass: 361.1386
  Mol weight: 361.35

Efficacy:
  Antiviral, RNA polymerase inhibitor

Targets:
  SARS coronavirus replicase

Pathways of the targets:
  Viral genome structure (ko03230)
  Biosynthesis
  Viral genome structure (map03230)

Class:
  Antiviral
  DG03174  Anti-SARS-CoV-2 agent

Classification:
  Drug groups > Antiviral > DG03174  Anti-SARS-CoV-2 agent
  Antimicrobials > Antivirals > Genome replication inhibitor > Other inhibitor

Comment:
  Active form of prodrug: GS-441524
  nucleoside analog
  Treatment of SARS-CoV-2 infection

Cross-references:
  CAS: 2647441-36-7
  PubChem: 497621189
